PI4KB (Phosphatidylinositol 4-kinase beta, Q9UBF8, 2), Homo sapiens
============================================================

Lipid metabolism enzyme curated in SwissLipids (SLP:000001947). Curated reactions: 1.

- ATP + 1,2-diacyl-sn-glycero-3-phospho-1D-myo-inositol => ADP + 1,2-diacyl-sn-glycero-3-phospho-1D-myo-inositol-4-phosphate + H+ [RHEA:19878]